A human disease entry

## Genes
- CD151 (CD151 molecule (Raph blood group))

The disease described above: Nephropathy with pretibial epidermolysis bullosa and deafness
KEGG disease H00928
Category: Urinary system disease

Nephropathy with pretibial epidermolysis bullosa and deafness is a hereditary nephritis. Patients also have pretibial bullous skin lesions and neurosensory deafness. Nonsense mutations in CD151, an essential protein for the proper assembly of the basement membrane, lead to complete separation of the epidermis from the dermis.

## Cross-references
- MeSH: C563798
- OMIM: 609057

## References
- Karamatic Crew V et al. CD151, the first member of the tetraspanin (TM4) superfamily detected on erythrocytes, is essential for the correct assembly of human basement membranes in kidney and skin. Blood 104:2217-23 (2004) doi:10.1182/blood-2004-04-1512
- Sachs N et al. Kidney failure in mice lacking the tetraspanin CD151. J Cell Biol 175:33-9 (2006) doi:10.1083/jcb.200603073
